osbp, oxysterol binding protein (Danio rerio)

Lipid-related gene in the LIPID MAPS Proteome Database (LMP012105). Gene ID 564372. UniProt B8A443.

Synonyms: si:ch211-149g8.3
Similarity: Belongs to the OSBP family.
Similarity: Contains 1 PH domain.
GO process: lipid transport (IEA)
Domains: Oxysterol-binding protein; Oxysterol-binding protein, conserved site; Pleckstrin homology domain; Pleckstrin homology-like domain